MNXR174836: ATP phosphohydrolase (disaccharide-importing)

Reaction: H(+) [side 1] + ADP [side 1] + alpha-1,5-L-Arabinobiose [side 1] + phosphate [side 1] = ATP [side 1] + alpha-1,5-L-Arabinobiose [side 2] + H2O [side 1]
Mass and charge balanced. Transport between compartments.
EC numbers: 3.6.3.18 (Transferred entry: 7.5.2.2)

The same reaction in each source database:
- ModelSEED rxn18517 (ATP phosphohydrolase (disaccharide-importing); 3.6.3.18-RXN.ce.metaexp.CPD-13295_CPD-13295; oligosaccharide-transporting ATPase): H2O [inside] + ATP [inside] + L-arabinobiose [outside] = ADP [inside] + Phosphate [inside] + H+ [inside] + L-arabinobiose [inside]
